The Dynorphin Channel-forming Neuropeptide (Dynorphin) Family (TC 1.C.89)
============================================================

Transporter Classification Database family. Class 1: Channels/Pores; subclass 1.C: Pore-Forming Toxins (Proteins and Peptides).

Dynorphins, endogeneous opioid peptides, function as ligands to the opioid kappa receptors but also induce non-opioid excitotoxic effects. Dynorphin A can increase the intra-neuronal calcium concentration. Big dynorphin, dynorphin A and to some extent dynorphin A (1-13), but not dynorphin B, allow calcium to enter into large unilamellar phospholipid vesicles with partly negative headgroups (Hugonin et al., 2008). The effects parallel the previously studied potency of dynorphins to translocate through biological membranes and to cause calcein leakage from large unilamellar phospholipid vesicles. No calcium ion influx into vesicles with zwitterionic headgroups was detected (Hugonin et al., 2008). Dynorphin has a single N-terminal hydrophobic peak, but is otherwise strongly hydrophilic. It shows a region (95aas-165aas) with 36% identity, 51% similarity, and 10% gaps with L-type Ca2+ channel α-subunit (TC#1.A.1.11.2). This may or may not be coincidental. It is homologous throughout much of its length to animal pro-enkephalins which like opiates, are known to stimulate the pleasure centers of the brain.